MNXR162396: reaction in the MetaNetX namespace

Reaction: 3-methylbutanoyl-CoA + phosphate = propanoyl phosphate + CoA
Not balanced or not checked.
Compounds:
- 3-methylbutanoyl-CoA (MNXM1363975; chebi:57345), C26H40N7O17P3S, charge -4, SMILES CC(C)CC(=O)SCCNC(=O)CCNC(=O)[C@H](O)C(C)(C)COP(=O)([O-])OP(=O)([O-])OC[C@H]1O[C@@H](N2C=NC3=C2N=CN=C3N)[C@H](O)[C@@H]1OP(=O)([O-])[O-]
- phosphate (MNXM9; chebi:43474), HO4P, charge -2, SMILES [H]OP(=O)([O-])[O-]
- propanoyl phosphate (MNXM1499; chebi:58933), C3H5O5P, charge -2, SMILES CCC(=O)OP(=O)([O-])[O-]
- CoA (MNXM727276; chebi:57287), C21H32N7O16P3S, charge -4, SMILES CC(C)(COP(=O)([O-])OP(=O)([O-])OC[C@H]1O[C@@H](N2C=NC3=C2N=CN=C3N)[C@H](O)[C@@H]1OP(=O)([O-])[O-])[C@@H](O)C(=O)NCCC(=O)NCCS

The same reaction in each source database:
- BiGG PTA2E: Coenzyme A + 4 H+ + Propanoyl phosphate = Phosphate + Isovaleryl-CoA
